Illustrations of the vector constructs and how they enable secretion of mCherry
A novel vector design targeting the blood-brain barrier with the brain-specific AAV-BR1 vector enables abluminal protein secretion from brain endothelial cells in vitro. Bartosz Laczek, et al. Fluids Barriers CNS. 2026;23(NA). PMC12817821, F2

Illustrations of the vector constructs and how they enable secretion of mCherry. The CMV enhancer-occludin (C-Ocln) promoter construct is expected to increase the specificity of AAV-BR1 vectors towards brain endothelial cells (BECs). This promoter is therefore included in the vector constructs, C-Ocln-PFFmCA and C-Ocln-mCA. The difference between the vector constructs lies in the incorporation of a signal peptide from the abluminal secreted protein platelet-derived growth factor subunit B (PDGF-B), including the first 10 amino acids of the protein sequence, to facilitate entry into the secretory pathway directed against the abluminal surface, followed by a 3XFLAG tag and a furin cleavage site recognized by furin protease. Together, these segments are referred to as a PDGF-B-FLAG-Furin (PFF) fragment. Both constructs encode the red fluorescent protein mCherry coupled to an Avitag (mCA). The encoded mCA gene is transcribed into mRNA and translated into recombinant protein. When the PFF sequence is not present, as in the C-Ocln-mCA vector (right side), the mRNA is translated into the cytosol, resulting in intracellular accumulation of mCherry-Avitag of an estimated size of ~ 30 kDa. When the N-terminal includes the PFF sequence as in the C-Ocln-PFF-mCA vector (left side), mCherry-Avitag is recognized by a signal recognition particle (SRP) and transported to the rough endoplasmic reticulum (ER), where translation is carried out through a translocon incorporated into the rough ER membrane. The protein is folded, the signal sequence of PDGF-B is cleaved, and the protein is transported to the Golgi complex. Here, a furin protease recognizes the furin cleavage site and facilitates cleavage, during which the 3XFLAG tag is lost, resulting in a protein size of ~ 30 kDa, while full-length non-cleaved mCherry-Avitag has a protein size of ~ 38 kDa. Both the cleaved and non-cleaved proteins are transported in vesicles and exocytosed at the cell membrane. Created with BioRender.com

Possible Homo sapiens genes, matched automatically to the figure's text: TMED7, LINC01194, PDGFB, FURIN, UCN2, CKAP5, ERVK-8, ERVK-10, ERVK-9, ERVK-21, ERVK-18, ERVK-25, ERVK-24, ERVK-19
